FXR2: innate immunity interactions
Curated in InnateDB. Organism: Homo sapiens.

BMI1 physically associates with FXR2 (physical association). coimmunoprecipitation, epithelial cell, prostate gland, PMID 24457600